Proposed mechanism of associated vWF activating GPIIb/IIIA
The unfolded von Willebrand factor response in bloodstream: the self-association perspective. Hailong Yuan, et al. J Hematol Oncol. 2012;5:65-65. PMC3488313, F4

Proposed mechanism of associated vWF activating GPIIb/IIIα. Lateral associated vWF are formed by different multi-vWF through disulfide bond. Associated vWF binds to GPIb-IX-V through A1 domain (in yellow), leading to a shift of GPIIb/IIIa conformation from a low-affinity to high affinity. After the conformation alteration, activated GPIIb/IIIa binds to the C domain (in red) of associated vWF by RGDS within C domain. The generally known signaling pathway from GPIb-IX-V to GPIIb/IIIa is shown in the left platelet which depends on the out-inside and inside-out signaling. Here we have depicted the events subsequent to the interaction between vWF and GPIb-IX-V. The activated GPIb-IX-V subsequently increases the level of intracellular calcium, which is regulated by PLCγ2 derived second messengers inositol 1,4,5 trisphosphate (IP3) and diacylglycerol (DAG). The elevated Ca2+ and DAG together increase CalDAG-GEFI activity that in turn activates RapIb. This leads to the formation of an “activation complex” consisting of RapI, RIAM and talin, which finally cooperates with kindlin3 to activate GPIIb/IIIa. Another possible pathway from GPIb-IX-V to GPIIb/IIIa is shown in the right platelet. On the other hand, lipid rafts may serve as a platform to concentrate activated GPIb-IX-V and GPIIb/IIIa in their respective local membrane when vWF self-association occurs. The formation of lipid rafts is required for out-inside signaling in contrast with the activation of receptor itself by ligand only. They can change the recruitment of these intracelluar receptors and their adaptor proteins in close proximity manner.

Candidate Homo sapiens genes, from OCR of the figure and alias matching: VWF, PLCG2, RAP1B
